Category: ABCB subfamily
Organism: Homo sapiens
Source: scConnect, family

Members (11):
ABCB1, ABCB10, ABCB11, ABCB4, ABCB5, ABCB6, ABCB7, ABCB8, ABCB9, TAP1, TAP2